Organism: Penicillium crustosum PRB-2
Core enzymes: PKS-NRPS

Genes, in cluster order
- traA (QBK15049.1): polyketide synthase-nonribosomal peptide synthetase TraA
- traB (QBK15050.1): cytochrome P450 monooxygenase TraB
- traC (QBK15051.1): transcription factor TraC
- traD (QBK15052.1): dehydrogenase TraD
- traE (QBK15053.1): SnoaL-like domain-containing protein TraE
- traF (QBK15054.1): major facilitator superfamily transporter TraF
- traG (QBK15055.1): trans-acting enoylreductase TraG
- traH (QBK15056.1): 2OG-Fe(II)-dependent dioxygenase TraH

References: PMID 30811183, doi:10.1021/jacs.9b00110

The cluster makes terrestric acid (FunBGCs FBGC00138).